(1'S,5'S)-hydroxyaverantin (cpd22584) in ModelSEED biochemistry

formula C20H20O8, charge 0, mass 388.0; SMILES C[C@H](O)CCC[C@H](O)c1c(O)cc2c(c1O)C(=O)c1c(O)cc(O)cc1C2=O; InChIKey GGNDESPZSKTNHV-UFBFGSQYSA-N

Synonyms: (1'S,5'S)-5'-Hydroxyaverantin; (1'S,5'S)-5'-hydroxyaverantin; 6-[(1S,5S)-1,5-dihydroxyhexyl]-4,5,7-trihydroxy-9,10-dioxo-9,10-dihydroanthracen-2-olate

KEGG C20500; MetaCyc CPD-10164; ChEBI 77900

Formed in:
- NADPH + O2 + H+ + (1'S)-averantin => H2O + NADP + (1'S,5'S)-hydroxyaverantin (rxn25605, EC 1.14.13.174)
- O2 + Reduced flavin + (1'S)-averantin <=> H2O + H+ + Flavin + (1'S,5'S)-hydroxyaverantin (rxn46728)
- O2 + (1'S)-averantin + reduced [NADPH--hemoprotein reductase] <=> H2O + H+ + (1'S,5'S)-hydroxyaverantin + oxidized [NADPH--hemoprotein reductase] (rxn50408)
Consumed in:
- NAD + (1'S,5'S)-hydroxyaverantin <=> NADH + H+ + 5'-ketoaverantin (rxn25609, EC 1.1.1.352)